Automatic matches of the figure's words to Homo sapiens gene names (unchecked): FRAS1, CTNNB1, HOXD11, GATA3, BMP7, BMP4, SIX1, SIX2, SIX4, EYA1, RET, SIX5, SALL1, WNT4, RARA, WT1, SEMA3A, FOXC1, ROBO2, SPRY1, SLIT2, LMX1B, GDNF

Caption: Molecular signaling involved in nephrogenesis. The development of the kidney is coordinated by the complex interactions among numerous transcription/growth factors and intracellular signaling molecules. The most important signaling pathway is GDNF-RET, which controls metanephric mesenchyme (MM) development and ureteric bud (UB) outgrowth and branching. GDNF is secreted by the MM and binds a receptor complex that includes RET and a membrane-tethered GFRA1 co-receptor located on the nephric duct (ND). GDNF signals through the RET complex to promote UB invasion of the MM. GDNF binding to the RET receptor leads to activation of signaling pathways promoting proliferation and differentiation. There are several key transcriptional regulators including Odd1, Eya1, and Six1/Six2 identified as being necessary for interaction between UB and MM. Loss of function in any of a number of genes including Pax2, Eya1, Six1, Wt1, and Hoxa11/Hoxd1 (and others) leads to a loss of Gdnf expression and either renal agenesis or renal hypoplasia. Likewise, mice knockouts of Ret or Gfra1 result in failure of the UB to form and can also result in renal agenesis. In this context, any alterations in the timing, expression, and/or function of these genes/proteins have the ability to influence nephron composition on a continuum from low to high.
Paper: Nephron number, hypertension, and CKD: physiological and genetic insight from humans and animal models. Xuexiang Wang, et al. Physiol Genomics. 2017 Mar 1;49(3):180-192. PMC5374451, F3
Pathway figure: Molecular signaling involved in nephrogenesis
